SLC16A7
Organism: Homo sapiens
Protein name: Monocarboxylate transporter 2

Ligands in cell-cell communication lists:
BSG (Basigin): listed by LIANA consensus, connectomeDB2020; plasma membrane ligand; PMID 21792931
3-Hydroxybutyric acid: listed by MEBOCOST; metabolite transporter; PMID 22131303
Acetoacetic acid: listed by MEBOCOST; metabolite transporter; PMID 22131303